# [Protein]-N6-[(2S,3R)-2-amino-8-carboxyoctan-3-yl]-L-lysine + CO2 + H2O + NAD+ <=> (7R,8S)-8-Amino-7-(carboxyamino)nonanoate + [Protein]-(S)-2-amino-6-oxohexanoate + NADH + H+
KEGG reaction R12953

Equation:
[Protein]-N6-[(2S,3R)-2-amino-8-carboxyoctan-3-yl]-L-lysine + CO2 + H2O + NAD+ <=> (7R,8S)-8-Amino-7-(carboxyamino)nonanoate + [Protein]-(S)-2-amino-6-oxohexanoate + NADH + H+

Compounds:
- H2O (C00001, H2O)
- NAD+ (C00003, C21H28N7O14P2)
- NADH (C00004, C21H29N7O14P2)
- CO2 (C00011, CO2)
- H+ (C00080, H)
- [Protein]-(S)-2-amino-6-oxohexanoate (C03531, C7H10N2O3R2)
- (7R,8S)-8-Amino-7-(carboxyamino)nonanoate (C22464, C10H20N2O4)
- [Protein]-N6-[(2S,3R)-2-amino-8-carboxyoctan-3-yl]-L-lysine (C22465, C16H30N4O4R2)

Enzymes:
- 8-amino-7-oxononanoate carboxylating dehydrogenase (EC 2.6.1.121)

Comment:
- the second step of two-step reaction (see R12948, R12952+R12953)
- NADPH (see R12950)
